microRNA: hsa-miR-4697-3p
Species: Homo sapiens
Database: miRTarBase
Content: experimentally tested microRNA to target interactions; genes are those of the organism named

Weak evidence from HITS-CLIP, PMID 23313552 (2):
HEXIM1, PAX4

Weak evidence from HITS-CLIP, PMID 23824327 (5):
- CACNG8 (calcium voltage-gated channel auxiliary subunit gamma 8)
- RANGAP1 (Ran GTPase activating protein 1)
- AP5B1 (adaptor related protein complex 5 subunit beta 1)
- LAT2 (linker for activation of T cells family member 2)
- NMNAT2 (nicotinamide nucleotide adenylyltransferase 2)

Weak evidence from HITS-CLIP, PMID 24906430 (1):
- SPRY4 (sprouty RTK signaling antagonist 4)

Weak evidence from HITS-CLIP, PMID 27418678 (1):
- HNRNPH1 (heterogeneous nuclear ribonucleoprotein H1)

Weak evidence from HITS-CLIP, PMID 28735896 (1):
LGALS8

Weak evidence from PAR-CLIP, PMID 20371350 (4):
- GRPEL2 (GrpE like 2, mitochondrial)
- ITGB1 (integrin subunit beta 1)
- KNSTRN (kinetochore localized astrin (SPAG5) binding protein)
- LPP (LIM domain containing preferred translocation partner in lipoma)

Weak evidence from PAR-CLIP, PMID 21572407 (3):
- CHAC1 (ChaC glutathione specific gamma-glutamylcyclotransferase 1)
- PDZD8 (PDZ domain containing 8)
- RAB34 (RAB34, member RAS oncogene family)

Weak evidence from PAR-CLIP, PMID 22012620 (3):
- ARL8B (ARF like GTPase 8B)
- FABP7 (fatty acid binding protein 7)
- TMEM67 (transmembrane protein 67)

Weak evidence from PAR-CLIP, PMID 22100165 (2):
HHLA2, PFN4

Weak evidence from PAR-CLIP, PMID 23446348 (5):
C9orf40, CHMP2B, LNPEP, WASL, ZBTB18

Weak evidence from PAR-CLIP, PMID 23592263 (16):
- C19orf47 (chromosome 19 open reading frame 47)
- KLHL21 (kelch like family member 21)
- LATS2 (large tumor suppressor kinase 2)
- MDM2 (MDM2 proto-oncogene)
- MEIS3P1 (Meis homeobox 3 pseudogene 1)
- MTRF1L (mitochondrial translation release factor 1 like)
- PGAM4 (phosphoglycerate mutase family member 4)
- RIF1 (replication timing regulatory factor 1)
- RRAS2 (RAS related 2)
- SESN3 (sestrin 3)
- SH3TC2 (SH3 domain and tetratricopeptide repeats 2)
- SLC7A5 (solute carrier family 7 member 5)
- SPART (spartin)
- STX6 (syntaxin 6)
- TMEM37 (transmembrane protein 37)
- TP53 (tumor protein p53)

Weak evidence from PAR-CLIP, PMID 24398324 (1):
SPPL2A

Weak evidence from PAR-CLIP, PMID 26701625 (9):
- APLP2 (amyloid beta precursor like protein 2)
- CASP10 (caspase 10)
- CDCP1 (CUB domain containing protein 1)
- FURIN (furin, paired basic amino acid cleaving enzyme)
- HLA-C (major histocompatibility complex, class I, C)
- ITPRID2 (ITPR interacting domain containing 2)
- NR1H2 (nuclear receptor subfamily 1 group H member 2)
- PGAM1 (phosphoglycerate mutase 1)
- SLC6A17 (solute carrier family 6 member 17)

Weak evidence from PAR-CLIP, PMID 27292025 (3):
PRRC2C, SLC12A7, SYNGR2
